Compound: (3E)-3-Enoyl-CoA
KEGG compound C05067
Also called: trans-3-Enoyl-CoA

## Properties
- Formula: C25H39N7O17P3SR

## Reactions
- (3S)-3-Hydroxyacyl-CoA <=> (3E)-3-Enoyl-CoA + H2O (R07314, EC 4.2.1.17)
- (3E)-3-Enoyl-CoA + NADP+ <=> (2E,4E)-2,4-Dienoyl-CoA + NADPH + H+ (R12629, EC 1.3.1.124)
- (3E)-3-Enoyl-CoA + NADP+ <=> (2E,4Z)-2,4-Dienoyl-CoA + NADPH + H+ (R12630, EC 1.3.1.124)

## Comment
- Generic compound in reaction hierarchy

## Cross-references
- PubChem: 7520
